Pathway figure: Aerobic glycolysis in immune cells
Paper: Lactate and lactylation: emerging roles in autoimmune diseases and metabolic reprogramming. Wenjun Liu, et al. Front Immunol. 2025;16(NA). PMC12245685, F2

Caption: Aerobic glycolysis in immune cells. Glucose enters the cell and is phosphorylated by HK to form Glucose-6-P. The pentose phosphate pathway (PPP) operates alongside glycolysis, where Glucose-6-P serves as a substrate, generating NADPH, which is subsequently converted into R5P. R5P is essential for nucleotide synthesis, while NADPH serves as a reducing agent in biosynthesis and protects the cell from oxidative stress. In glycolysis, Glucose-6-P is converted into Fructose-6-P. PFKFB3 catalyzes the conversion of Fructose-6-P into Fructose-2,6-BP, which enhances PFK1 activity, promoting the conversion of Fructose-6-P to Fructose-1,6-BP. Fructose-1,6-BP undergoes several reactions to form phosphoenolpyruvate, which is then converted to pyruvate by PKM2. During aerobic glycolysis, 5% of pyruvate is converted to Acetyl-CoA, while 85% is converted to lactate by LDH. The generated lactate partly enters the nucleus, with the remainder transported outside the cell. GLUT, Glucose transporter; HK, Hexokinase; PFKFB3, 6-phosphofructo-2-kinase/fructose-2,6-bisphosphatase 3; PFK1, Phosphofructokinase 1; PKM2, Pyruvate kinase M2 isoform; LDH, Lactate dehydrogenase; MCT, Monocarboxylate transporter; Acetyl-CoA, Acetyl-CoA; TCA cycle, Tricarboxylic acid cycle; OXPHOS, Oxidative phosphorylation
